# transcriptional activator SPT8
KEGG ortholog K11360
Symbol: SPT8

## Functional classification
* KEGG Orthology (KO) > Brite Hierarchies > Protein families: genetic information processing > Transcription machinery
* KEGG Orthology (KO) > Brite Hierarchies > Protein families: genetic information processing > Chromosome and associated proteins
* Transcription machinery > Eukaryotic type > RNA polymerase II system > Coactivators > SAGA/TFTC/STAGA complex
* Chromosome and associated proteins > Eukaryotic type > Histone modification proteins > HAT complexes > SAGA complex

## Genes in model organisms
* Saccharomyces cerevisiae (budding yeast): SPT8
* Schizosaccharomyces pombe (fission yeast): spt8

## References
* Laprade L et al. Characterization of new Spt3 and TATA-binding protein mutants of Saccharomyces cerevisiae: Spt3 TBP allele-specific interactions and bypass of Spt8. Genetics 177:2007-17 (2007) PMID:18073420
* Grant PA et al. Expanded lysine acetylation specificity of Gcn5 in native complexes. J Biol Chem 274:5895-900 (1999) PMID:10026213
